LINC00475 (Homo sapiens): relations recorded in Comparative Toxicogenomics Database

LINC00475 is affected by 2,3,7,8-tetrachlorodibenzodioxine [PMID 30096437]; benzo[a]pyrene [PMID 27901495]; p-chloromercuribenzoic acid [PMID 26272509, 27188386]; phenylmercury acetate [PMID 26272509]; propofol [PMID 35238236]; sodium arsenite [PMID 25879800].